Reaction: H2O + L-Leucyl-beta-naphthylamide <-> L-Leucine + 2-Naphthylamine (SABIO-RK)

Homo sapiens: Aminopeptidases (EC 3.4.11). Source: Purification and properties of aminopeptidase and arylamidase from human liver (PMID 7358628).
  H2O + L-Leucyl-beta-naphthylamide => L-Leucine + 2-Naphthylamine; tissue liver; Vmax 3.694e-07 M s^-1, Km(L-Leucyl-beta-naphthylamide) 8e-05 M
Hordeum vulgare: leucyl aminopeptidase (EC 3.4.11.1). Source: Purification and partial characterization of barley leucine aminopeptidase (PMID 16659173).
  H2O + L-Leucyl-beta-naphthylamide => L-Leucine + 2-Naphthylamine; activated by Mg2+; pH 9.2, 30 °C; Km(L-Leucyl-beta-naphthylamide) 0.00016 M, specific enz. activity 1.667e-06 mol s^-1 g^-1, concentration(L-Leucyl-beta-naphthylamide) 0.0006 M, concentration(Mg2+) 0.002 M